Activation of cGAS-STING signaling following STING1 ubiquitination by MUL1 (Human)
GO-CAM causal activity model. Organism: Homo sapiens.
Gene products: CGAS, IRF3, MUL1, STING1, TBK1

Activities in causal order:
1. double-stranded DNA binding, enabled by CGAS [direct assay: PMID 32911482, PMID 32912999]
   occurs in: cytosol [PMID 31544964]
   part of: cGAS/STING signaling pathway [PMID 32911482, PMID 32912999]
   directly positively regulates (+) step 2 (CGAS molecular condensate scaffold activity) [direct assay: PMID 32911482, PMID 32912999]
2. molecular condensate scaffold activity, enabled by CGAS [direct assay: PMID 32911482, PMID 32912999]
   occurs in: cytosol [PMID 31544964]
   part of: cGAS/STING signaling pathway [PMID 32911482, PMID 32912999]
   directly positively regulates (+) step 3 (CGAS 2',3'-cyclic GMP-AMP synthase activity) [direct assay: PMID 30842659, PMID 30842662]
3. 2',3'-cyclic GMP-AMP synthase activity, enabled by CGAS [direct assay: PMID 32911482, PMID 32912999]
   occurs in: cytosol [PMID 31544964]
   output: 2'-3'-cGAMP(2-) [PMID 32911482]
   part of: cGAS/STING signaling pathway [PMID 32911482, PMID 32912999]
4. ubiquitin protein ligase activity, enabled by MUL1 [direct assay: PMID 28763789]
   input: STING1 [PMID 28763789]
   part of: protein K63-linked ubiquitination (part of positive regulation of cGAS/STING signaling pathway) [PMID 28763789]
   directly positively regulates (+) step 5 (STING1 signaling adaptor activity) [direct assay: PMID 41865946]
5. signaling adaptor activity, enabled by STING1 [direct assay: PMID 25636800]
   input: IRF3 [PMID 25636800]; TBK1 [PMID 25636800]
   occurs in: endoplasmic reticulum-Golgi intermediate compartment membrane [PMID 32690950]
   part of: cGAS/STING signaling pathway [PMID 25636800]
   small-molecule activator (+): 2'-3'-cGAMP(2-)